6-(4-(3-(2-methylpyrrolidin-1-yl)propoxy)phenyl)-2H-pyridazin-3-one
Rattus norvegicus, Comparative Toxicogenomics Database, MeSH C561238

6-(4-(3-(2-methylpyrrolidin-1-yl)propoxy)phenyl)-2H-pyridazin-3-one binds to protein:
- Hrh3 (PMID 21634396)

Interactions in context:
- 6-(4-(3-(2-methylpyrrolidin-1-yl)propoxy)phenyl)-2H-pyridazin-3-one inhibits the reaction [alpha-methylhistamine promotes the reaction [Guanosine Triphosphate binds to HRH3 protein]] (PMID 21634396)
